Relations of Homo sapiens KIF26B in Comparative Toxicogenomics Database, through Pathway Commons

KIF26B is affected by 5-fluorouracil [PMID 34151400]; Aflatoxin B2 alpha [PMID 30157460]; Arsenic [PMID 25304211]; FR900359 [PMID 37730182]; O-methyleugenol [PMID 32234424]; aflatoxin B1 [PMID 30157460, 32234424]; aristolochic acid A [PMID 33212167]; benzo[a]pyrene [PMID 21569818, 21871943, 22610609, 27901495, 30157460]; benzo[e]pyrene [PMID 30157460]; bisphenol A [PMID 27685785, 31601247]; calcitriol [PMID 26485663]; dexamethasone [PMID 25047013]; hydrogen peroxide [PMID 20044591]; hydroquinone O-beta-D-glucopyranoside [PMID 17103032]; methapyrilene [PMID 30157460]; nickel atom [PMID 24768652]; phenylmercury acetate [PMID 26272509]; silicon dioxide [PMID 23806026]; triclosan [PMID 30510588]; tris(2-butoxyethyl) phosphate [PMID 29024780]; valproic acid [PMID 26272509, 29154799].